RHEA:67192: N-11-cis-retinylidenephosphatidylethanolamine(out) + ATP + H2O = N-11-cis-retinylidenephosphatidylethanolamine(in) + ADP + phosphate + H(+)

Left side:
- N-11-cis-retinylidenephosphatidylethanolamine [N-11-cis-retinylidenephosphatidylethanolamine(1−)] (outside): CHEBI:167887; formula C27H37NO8PR2, charge -1; SMILES *C(=O)OC[C@H](COP(=O)([O-])OCC/N=C\C=C(C)\C=C/C=C(C)/C=C/C1=C(C)CCCC1(C)C)OC(*)=O
- ATP [ATP(4−)]: CHEBI:30616; formula C10H12N5O13P3, charge -4; SMILES Nc1ncnc2c1ncn2[C@@H]1O[C@H](COP(=O)([O-])OP(=O)([O-])OP(=O)([O-])[O-])[C@@H](O)[C@H]1O
- H2O [water]: CHEBI:15377; formula H2O, charge 0; SMILES O
Right side:
- N-11-cis-retinylidenephosphatidylethanolamine [N-11-cis-retinylidenephosphatidylethanolamine(1−)] (inside): CHEBI:167887; formula C27H37NO8PR2, charge -1; SMILES *C(=O)OC[C@H](COP(=O)([O-])OCC/N=C\C=C(C)\C=C/C=C(C)/C=C/C1=C(C)CCCC1(C)C)OC(*)=O
- ADP [ADP(3−)]: CHEBI:456216; formula C10H12N5O10P2, charge -3; SMILES Nc1ncnc2c1ncn2[C@@H]1O[C@H](COP(=O)([O-])OP(=O)([O-])[O-])[C@@H](O)[C@H]1O
- phosphate [hydrogenphosphate]: CHEBI:43474; formula HO4P, charge -2; SMILES O=P([O-])([O-])O
- H(+) [hydron]: CHEBI:15378; formula H, charge 1; SMILES [H+]
Reaction SMILES (left to right): *C(=O)OC[C@H](COP(=O)([O-])OCC/N=C\C=C(C)\C=C/C=C(C)/C=C/C1=C(C)CCCC1(C)C)OC(*)=O.NC1=NC=NC2=C1N=CN2[C@@H]1O[C@H](COP(=O)([O-])OP(=O)([O-])OP(=O)([O-])[O-])[C@@H](O)[C@H]1O.[H]O[H]>>*C(=O)OC[C@H](COP(=O)([O-])OCC/N=C\C=C(C)\C=C/C=C(C)/C=C/C1=C(C)CCCC1(C)C)OC(*)=O.NC1=NC=NC2=C1N=CN2[C@@H]1O[C@H](COP(=O)([O-])OP(=O)([O-])[O-])[C@@H](O)[C@H]1O.O=P([O-])([O-])O.[H+]
Status: approved, transport across a membrane, chemically balanced.
Gene Ontology function: GO:0140347 N-retinylidene-phosphatidylethanolamine flippase activity

Enzymes curated in Swiss-Prot (3 proteins, 3 organisms):
- Bos taurus (Bovine): ABCA4, Retinal-specific phospholipid-transporting ATPase ABCA4 (F1MWM0; physiological direction left-to-right; experimental; PMID:24707049)
- Homo sapiens (Human): ABCA4, Retinal-specific phospholipid-transporting ATPase ABCA4 (P78363; physiological direction left-to-right; by similarity)
- Mus musculus (Mouse): Abca4, Retinal-specific phospholipid-transporting ATPase ABCA4 (O35600; physiological direction left-to-right; by similarity)

Literature: PMID:24707049
